Text mining of the figure suggests these Homo sapiens genes: KYNU, TYRP1, CISH

Caption: Regulatory network of iron, PrrF, anthranilate, and quorum sensing in P. aeruginosa. A, under iron-depleted conditions, PrrF represses antABC and catABC, sparing anthranilate for PQS synthesis. The repression of antA by PrrF may occur by direct interaction with the antA mRNA and indirectly via degradation of the antR mRNA. Iron also activates expression of antR, leading to activation of antA, by an unknown, PrrF-independent, mechanism. Iron may also activate expression of genes encoding enzymes in the kynurenine pathway, providing anthranilate for PQS production under high iron conditions. TCA, tricarboxylic acid. B, AntR, an AraC-type regulator, activates expression of antR, antABC, and possibly catBCA. Anthranilate increases the ability of AntR to bind to the antA promoter and activates expression of antR and antABC. Quorum-sensing regulators (QscR, LasR, RhlR, and PqsR) also coordinate the expression of antR and antABC.
Paper: The Influence of Iron on Pseudomonas aeruginosa  Physiology. Amanda G. Oglesby, et al. J Biol Chem. 2008 Jun 6;283(23):15558-15567. PMC2414296, F6
Pathway figure: Regulatory network of iron, PrrF, anthranilate, and quorum sensing in  P
